# Retinal guanylyl cyclase 1 (gene GUCY2D, UniProt Q02846, HMDBP01067, locus 17p13.1); also called Guanylate cyclase 2D, retinal, RETGC-1, ROS-GC, Rod outer segment membrane guanylate cyclase

Organism: Homo sapiens
EC: 4.6.1.2
Location: Membrane; Single-pass type I membrane protein
General function: Involved in phosphorus-oxygen lyase activity
Specific function: Probably plays a specific functional role in the rods and/or cones of photoreceptors. It may be the enzyme involved in the resynthesis of cGMP required for recovery of the dark state after phototransduction.
Domains: Guanylate_cyc (PF00211), ANF_receptor (PF01094), Pkinase_Tyr (PF07714), HNOBA (PF07701)

## Reactions
reaction R00434 (experimental data)

## Pathways
Olfactory transduction (map04740); Phototransduction (map04744); Purine metabolism (map00230)

## Associated metabolites
Calcium; Guanosine triphosphate; Pyrophosphate; Cyclic GMP; Phosphate

## Gene Ontology
Biological process: intracellular signal transduction; visual perception; receptor guanylyl cyclase signaling pathway
Cellular component: nuclear outer membrane; integral to plasma membrane
Function: guanylate cyclase activity; protein kinase activity; phosphorus-oxygen lyase activity; cyclase activity; lyase activity; atp binding; adenyl ribonucleotide binding; adenyl nucleotide binding; purine nucleoside binding; nucleoside binding; kinase activity; transferase activity, transferring phosphorus-containing groups; transferase activity; catalytic activity; binding
Molecular function: protein kinase activity; GTP binding; guanylate cyclase activity; receptor activity; ATP binding
Process: nitrogen compound metabolic process; nucleobase, nucleoside, nucleotide and nucleic acid metabolic process; intracellular signaling pathway; cellular nitrogen compound metabolic process; signaling; protein amino acid phosphorylation; metabolic process; signaling pathway; cyclic nucleotide biosynthetic process; phosphorylation; nucleoside monophosphate metabolic process; nucleobase, nucleoside and nucleotide metabolic process; nucleoside phosphate metabolic process; nucleotide metabolic process; cgmp biosynthetic process; purine nucleotide biosynthetic process; purine nucleotide metabolic process; phosphate metabolic process; phosphorus metabolic process; cellular metabolic process; nucleoside monophosphate biosynthetic process

## References
PMID 17344846, PMID 1356371, PMID 7806240, PMID 9391039, PMID 8944027, PMID 9683616, PMID 9618177, PMID 9888789, PMID 11035546, PMID 12365911, PMID 12552567, PMID 15123990